AKR1C4: pathway-derived functional interactions
Reactome functional interaction network. Organism: Homo sapiens.

- AKR1C4 acts on [catalysis] RBP2.